Pathway: Hedgehog signaling pathway - fly
KEGG reference pathway map04341
Class: Environmental Information Processing > Signal transduction

Hedgehog (Hh) signaling plays essential roles in embryonic development and adult tissue homeostasis. It is first elucidated by genetic studies in Drosophila and the core of the Hh signaling pathway is conserved in evolution. The Hh signaling components include an important complex composed of Cos2, Fu, SuFu and Ci. In the absence of Hh, Ptc inhibits Smo and the complex promotes the formation of the Ci's repressor form CiR. In the presentation of Hh, binding Hh to Ptc relieves Smo repression, which results in Ci's activation and then the increased transcription of Hh target genes in the nucleus.

Interactions and regulation:
  PTCH1 inhibits SMO.
  HH binds IHOG and BOI.
  HH activates PTCH1 by binding.
  IHOG binds PTCH1.
  BOI binds PTCH1.
  SUFU binds CI.
  COS2 binds CI, FU, PKA, CSNK1A/CSNK1G/CSNK1E and GSK3B.
  GSK3B activates CI by phosphorylation.
  CSNK1A/CSNK1G/CSNK1E activates CI by phosphorylation.
  PKA activates CI by phosphorylation.
  SMURF activates PTCH1.
  FU inhibits SUFU.
  FU activates COS2 and CI by phosphorylation.
  SUFU inhibits CI.
  COS2 binds SMO.
  CSNK1A/CSNK1G/CSNK1E activates SMO by phosphorylation.
  PKA activates SMO by phosphorylation.
  GRK4_5_6 activates SMO by phosphorylation.
  The complex of FBXW1_11 + CUL1 + SKP1 + RBX1 ubiquitinates CI.
  CI represses expression of SPOP, PTCH1, BMP4 and EN.
  The complex of CUL3 + SPOP ubiquitinates CI.
  CI induces expression of SPOP, PTCH1, BMP4 and EN.

Orthologs on the map:
  glycogen synthase kinase 3 beta (GSK3B, K03083) [EC 2.7.11.26]: human GSK3B
  S-phase kinase-associated protein 1 (SKP1, CBF3D, K03094): human SKP1; budding yeast SKP1
  cullin 1 (CUL1, CDC53, K03347): human CUL1; budding yeast CDC53
  F-box and WD-40 domain protein 1/11 (FBXW1_11, BTRC, K03362): human FBXW11, BTRC
  E3 ubiquitin-protein ligase RBX1 (RBX1, ROC1, K03868) [EC 2.3.2.32]: human RBX1; budding yeast HRT1
  cullin 3 (CUL3, K03869): human CUL3; budding yeast CUL3
  protein kinase A (PKA, K04345) [EC 2.7.11.11]: human PRKACA, PRKACB, PRKACG, PRKX; budding yeast TPK1, TPK3, TPK2
  bone morphogenetic protein 4 (BMP4, K04662): human BMP2, BMP4
  E3 ubiquitin ligase SMURF1/2 (SMURF, K04678) [EC 2.3.2.26]: human SMURF1, SMURF2
  hedgehog (HH, K06224)
  patched 1 (PTCH1, K06225): human PTCH1
  smoothened (SMO, K06226): human SMO
  costal 2 (COS2, K06227)
  fused (FU, K06228) [EC 2.7.11.1]: human STK36
  suppressor of fused (SUFU, K06229): human SUFU
  G protein-coupled receptor kinase (GRK4_5_6, K08291) [EC 2.7.11.16]: human GRK4, GRK5, GRK6
  casein kinase 1, alpha (CSNK1A, K08957) [EC 2.7.11.1]: human CSNK1A1L, CSNK1A1
  casein kinase 1, gamma (CSNK1G, K08958) [EC 2.7.11.1]: human CSNK1G2, CSNK1G3, CSNK1G1
  casein kinase 1, epsilon (CSNK1E, K08960) [EC 2.7.11.1]: human TPTEP2-CSNK1E, CSNK1E
  homeobox protein engrailed (EN, K09319): human EN1, EN2
  speckle-type POZ protein (SPOP, K10523): human SPOPL, SPOP
  transcriptional activator cubitus interruptus (CI, K16799)
  interference hedgohog (IHOG, K20244)
  brother of ihog (BOI, K20245)
  protein-cysteine N-palmitoyltransferase HHAT (HHAT, K24678) [EC 2.3.1.-]: human HHAT
  protein dispatched 1 (DISP1, K24680): human DISP1

Related pathways:
  Ubiquitin mediated proteolysis (map04120)
  Hedgehog signaling pathway (map04340)

References:
  Wilson CW and Chuang PT. Mechanism and evolution of cytosolic Hedgehog signal transduction. Development 137:2079-94 (2010) doi:10.1242/dev.045021
  Briscoe J and Therond PP. The mechanisms of Hedgehog signalling and its roles in development and disease. Nat Rev Mol Cell Biol 14:416-29 (2013) doi:10.1038/nrm3598
  Aikin RA et al. The role of kinases in the Hedgehog signalling pathway. EMBO Rep 9:330-6 (2008) doi:10.1038/embor.2008.38
  Ingham PW et al. Mechanisms and functions of Hedgehog signalling across the metazoa. Nat Rev Genet 12:393-406 (2011) doi:10.1038/nrg2984
  Jiang J. Regulation of Hh/Gli signaling by dual ubiquitin pathways. Cell Cycle 5:2457-63 (2006) doi:10.4161/cc.5.21.3406
  Hsia EY et al. Regulation of Hedgehog signaling by ubiquitination. Front Biol (Beijing) 10:203-220 (2015) doi:10.1007/s11515-015-1343-5
  Zhang Q et al. A hedgehog-induced BTB protein modulates hedgehog signaling by degrading Ci/Gli transcription factor. Dev Cell 10:719-29 (2006) doi:10.1016/j.devcel.2006.05.004
  Zhou Z et al. Stability of HIB-Cul3 E3 ligase adaptor HIB Is Regulated by Self-degradation and Availability of Its Substrates. Sci Rep 5:12709 (2015) doi:10.1038/srep12709
  PubMed ids linked to this entry: 16740475, 17102630, 18379584, 20530542, 21502959, 23719536, 26263855, 26366162
